Reaction: myricetin + [Oxidized NADPH---hemoprotein reductase] + H2O = quercetin + [Reduced NADPH---hemoprotein reductase] + O2
Not balanced or not checked.
Compounds:
- myricetin (MNXM1936; chebi:58395), C15H9O8, charge -1, SMILES O=C1C([O-])=C(C2=CC(O)=C(O)C(O)=C2)OC2=C1C(O)=CC(O)=C2
- [Oxidized NADPH---hemoprotein reductase] (MNXM729103; keggC:C03161)
- H2O (WATER; mnx:WATER), H2O, charge 0, SMILES [H]O[H]
- quercetin (MNXM620; chebi:57694), C15H9O7, charge -1, SMILES O=C1C(O)=C(C2=CC(O)=C(O)C=C2)OC2=C1C(O)=CC([O-])=C2
- [Reduced NADPH---hemoprotein reductase] (MNXM728239; keggC:C03024)
- O2 (MNXM735438; chebi:15379), O2, charge 0, SMILES O=O

The same reaction in each source database:
- KEGG: Quercetin + [Reduced NADPH---hemoprotein reductase] + Oxygen <=> Myricetin + [Oxidized NADPH---hemoprotein reductase] + H2O

Names: quercetin,[reduced NADPH---hemoprotein reductase]:oxygen oxidoreductase; flavonoid 3',5'-hydroxylase
EC numbers: 1.14.14.81 (flavonoid 3',5'-hydroxylase)
Source identifiers: KEGG R10258
MetaNetX MNXR113616
